EC 2.4.1.11: glycogen(starch) synthase (BRENDA) (part 5 of 5)

pH optimum:
- 10 (high-mobility isoform); Crypthecodinium cohnii [Deschamps 2008]
- 5; Pyrococcus furiosus [Zea 2003]
- 5.5-9.2 (synthase D, presence of glucose 6-phosphate); Homo sapiens [Huang 1976]
- 6.7 (synthase I, enzyme form 1, absence of Na2SO4); Bos taurus [Thomas 1973]
- 6.8-9.2 (synthase I, presence of glucose 6-phosphate); Homo sapiens [Solling 1977]
- 7 (assay at); Pyrococcus abyssi [Diaz 2012]
- 7 (synthase I); Oryctolagus cuniculus [Schlender 1973]
- 7 (synthase I, broad pH optimum); Rattus norvegicus [Nuttall 1993]
- 7-8.5 (synthase D, absence of glucose 6-phosphate); Homo sapiens [Huang 1976]
- 7-9 (synthase I); Homo sapiens, Rattus norvegicus [Westphal 1992]
- 7.1 (synthase I, enzyme form 2, absence of Na2SO4); Bos taurus [Thomas 1973]
- 7.2; Phymatotrichopsis omnivora [Sangan 1991]
- 7.2-8 (synthase I, absence of glucose 6-phosphate); Homo sapiens [Solling 1977]
- 7.4 (glucose 6-phosphate independent form); Biomphalaria glabrata [Schwartz 1982]
- 7.5; Homo sapiens [Moses 1972]
- 7.5 (absence of glucose 6-phosphate); Ascaris suum [Hannigan 1985]
- 7.5-8; Dictyostelium discoideum [Williamson 1996]
- 7.7 (synthase I, enzyme form 1, presence of Na2SO4); Bos taurus [Thomas 1973]
- 7.8; Pelophylax ridibundus [Itarte 1978]
- 7.8 (absence of glucose 6-phosphate); Ascaris suum [Hannigan 1985]
- 7.8 (assay at); Bos taurus, Sus scrofa [Mitchell 1981, Wang 2012]
- 8 (brain enzyme); Rattus norvegicus [Leloir 1962]
- 8 (synthase I, enzyme form 2, presence of Na2SO4); Bos taurus [Thomas 1973]
- 8.2-9; Neurospora crassa [Takahara 1978]
- 8.3 (glucose 6-phosphate dependent form); Biomphalaria glabrata [Schwartz 1982]
- 8.4 (muscle enzyme); Rattus norvegicus [Leloir 1962]
- 8.5 (synthase I, narrow pH optimum); Rattus norvegicus [Nuttall 1993]
- 8.8 (presence of glucose 6-phosphate); Ascaris suum [Hannigan 1985]
- 8.8 (synthase D); Homo sapiens, Rattus norvegicus [Westphal 1992]
- 9.5 (low-mobility isoform); Crypthecodinium cohnii [Deschamps 2008]

pH range:
- 6-9; Ascaris suum [Hannigan 1985]

Temperature optimum:
- 22 °C (assay at room temperature); Pyrococcus abyssi [Diaz 2012]
- 25 °C; Eriocheir sinensis [Li 2017]
- 25 °C (both low-mobility isoform and high-mobility isoform); Crypthecodinium cohnii [Deschamps 2008]
- 30 °C; Neurospora crassa, Oryctolagus cuniculus [Takahara 1978, Killilea 1976]
- 30 °C (assay at); Saccharomyces cerevisiae [Baskaran 2010]
- 30-40 °C; Homo sapiens, Rattus norvegicus [Westphal 1992]
- 37 °C; Phymatotrichopsis omnivora, Homo sapiens [Sangan 1991, Solling 1977]
- 37 °C (assay at); Sus scrofa [Wang 2012]
- 80 °C; Pyrococcus furiosus [Zea 2003]

Temperature range:
- human enzyme has no activity above 50°C, rat enzyme is active up to at least 60°C; Homo sapiens, Rattus norvegicus [Westphal 1992]

pI:
- 5.78 (GYS1, sequence calculation); Sus scrofa [Wang 2012]
- 5.84 (sequence calculation); Spodoptera exigua [Tang 2012]
- 5.9 (calculated from amino acid sequence); Eriocheir sinensis [Li 2017]
- 6.46 (GYS2, sequence calculation); Sus scrofa [Wang 2012]

pH stability:
- overview: stability in various buffer systems; Homo sapiens, Rattus norvegicus [Westphal 1992]
- 6.8-7.6; Homo sapiens [Solling 1977]
- 7.4-8.2; Neurospora crassa [Takahara 1978]
- 7.4-8.4 (sensitive to small changes in pH in the presence of Mg2+); Homo sapiens [Solling 1977]

Thermal stability:
- 25 °C (stable in imidazole or beta-glycerophosphate buffer, instable in Tris or glycylglycine buffer); Oryctolagus cuniculus [Killilea 1976]
- 30 °C (instable above); Ascaris suum [Hannigan 1985]
- 30 °C (stable up to 60 min); Oryctolagus cuniculus [Schlender 1973]
- 37 °C (inactivation can partially protected by glucose-6-phosphate); Homo sapiens [Moses 1972]
- 37 °C (inactivation in a few h); Homo sapiens [Solling 1977]
- 42 °C (inactivation after 30 min, sulfate protects); Oryctolagus cuniculus [Schlender 1973]
- 50 °C (inactivation above); Homo sapiens [Westphal 1992]
- 60 °C (inactivation above); Rattus norvegicus [Westphal 1992]

Stability:
- albumin is essential during lyophilization, lyophilized enzyme is stable for years; Homo sapiens [Solling 1977]
- dithiothreitol stabilizes; Homo sapiens [Solling 1977]
- freezing leads to loss of activity; Oryctolagus cuniculus [Killilea 1976]
- glucose 6-phosphate stabilizes; Homo sapiens [Solling 1977]
- glycogen stabilizes; Homo sapiens, Oncorhynchus mykiss [Solling 1977, Lin 1972]
- Li+ increases hepatic glycogen synthase stability though a proteasome-related mechanism; Rattus norvegicus [Fernandez-Novell 2007]
- phosphate stabilizes; Homo sapiens [Solling 1977]
- spontaneous, temperature-dependent inactivation caused by irreversible conformational changes; Homo sapiens [Solling 1977]
- sulfate stabilizes; Homo sapiens, Oryctolagus cuniculus [Solling 1977, Schlender 1973]
- UDP stabilizes; Homo sapiens [Solling 1977]
- UDP-glucose stabilizes; Oncorhynchus mykiss [Lin 1972]

Storage:
- -15°C, stable for 1 month in 5 mg/ml glycogen and 33% glycerol; Oryctolagus cuniculus [Nimmo 1976]
- -20°C, 1% w/v bovine serum albumin, 2 weeks; Dictyostelium discoideum [Saunders 1977]
- -20°C, 3 weeks, 55-100% loss of activity; Oncorhynchus mykiss [Lin 1972]
- -20°C, 45 mM Tris/HCl buffer, pH 7.5, 1 mM 2-mercaptoethanol, 10% glycerol, several months; Saccharomyces cerevisiae [Huang 1974]
- -20°C, 45 mM Tris/HCl buffer, pH 7.5, 1 mM DTT, 10% glycerol, several months; Homo sapiens [Huang 1976]
- -20°C, glycogen-free or glycogen-containing enzyme, lyophilized, more than 3 years, solubilized enzyme several weeks; Homo sapiens [Solling 1977]
- -20°C, stable for several months; Saccharomyces cerevisiae [Huang 1974]
- -60°C, stable for 2 months; Oryctolagus cuniculus [Schlender 1973]
- -70°C, 50 mM Tris/HCl buffer, pH 7.8, 25% v/v glycerol, 5 mM EDTA, 2 mM EGTA, 1 mM DTT, 6 months; Saccharomyces cerevisiae [Carabaza 1990]
- -70°C, at least 6 months; Bos taurus [Nakai 1975]
- -70°C, beta-glycerophosphate buffer, 1 year; Oryctolagus cuniculus [Killilea 1976]
- -70°C, stable for at least 3 months; Bos taurus [Mitchell 1981]
- -70°C, stable up to 6 months; Bos taurus [Thomas 1973]
- -80°C, 50 mM glycerophosphate buffer, pH 7.0, 2 mM EDTA, 40 mM 2-mercaptoethanol, 10% sucrose; Ascaris suum [Hannigan 1985]
- -80°C, with 5 mM glucose-6-phosphate, stable for at least 4 to 6 months; Rattus norvegicus [Haverstick 1980]
- -85°C, stable for several months; Neurospora crassa [Takahara 1978]
- 4°C, 24 h stable; Neurospora crassa [Takahara 1978]
- 4°C, stable for 1 week in 5 mg/ml glycogen; Oryctolagus cuniculus [Nimmo 1976]
- 4°C, stable for several days; Oryctolagus cuniculus [Schlender 1973]
- liquid N2, 50 mM Tris/HCl buffer, pH 7.0, 1 mM DTT, 50% glycerol; Bos taurus [Dickey-Dunkirk 1985]

Crystal structure:
- catalytic domain bound to ADP and inhibitor acarbose, hanging drop vapor diffusion method, using 40 mM citric acid, 60 mM Bis-Tris propane, pH 6.4 and 20% (w/v) PEG 3350; Cyanophora paradoxa [Nielsen 2018]
- crystals from the protein and from its selenomethionyl variant are grown in 100 mM sodium citrate pH 5.6 containing 20% PEG and 20% dioxane by hanging drop vapour-diffusion method at 20°C. Crystals grow in thin needles, diffract to 3.5 A resolution and belong to space group C2, with unit-cell parameters a = 202 A, b = 73 A, c = 149 A, beta = 131°; Pyrococcus abyssi [Horcajada 2003]
- purified recombinant enzyme in complex with UDP-Glc, sitting drop vapor diffusion method, 0.002 ml of 5 mg/ml protein in 50-mM Tris-HCl, pH 7.4, with 10 mM UDP-Glc is mixed with 0.002 ml reservoir solution containing 0.1-M sodium citrate, pH 4.0, and 20-28% 2-methyl-2,4-pentanediol, 2 months, 20°C, X-ray diffraction structure determination and analysis at 2.5 A resolution, molecular replacement; Pyrococcus abyssi [Diaz 2012]
- purified recombinant His-tagged enzyme, basal state and glucose-6-phosphate activated state Gsy2p, X-ray diffraction structure determination and analysis at 3.0 A and 2.4 A, respectively, modeling; Saccharomyces cerevisiae [Baskaran 2010]
- sitting drop vapor diffusion method; Pyrococcus abyssi [Horcajada 2006]

Cloning:
- cDNA and amino acid sequence determination and analysis, phylogenetic analysis and tree; Spodoptera exigua [Tang 2012]
- expressed in Escherichia coli BL21(DE3) cells; Saccharomyces cerevisiae [Contreras 2016]
- expressed in Escherichia coli Rosetta (DE3) cells; Eriocheir sinensis [Li 2017]
- expressed in Escherichia coli strain BL21(DE3) and in Saccharomyces cerevisiae strain WW100 lacking endogenous glycogen synthase activity; Trichomonas vaginalis [Wilson 2017]
- expressed in Escherichia coli Tuner(DE3) cells; Cyanophora paradoxa [Nielsen 2018]
- expressed in Sf9 insect cells; Homo sapiens [Contreras 2016]
- expression in Escherichia coli; Pyrococcus abyssi [Horcajada 2003]
- expression in Escherichia coli strain BL21(DE3)/pG-Tf2; Pyrococcus abyssi [Diaz 2012]
- expression of His-tagged wild-type and mutant Gsy2 proteins in Escherichia coli strain BL21(DE3); Saccharomyces cerevisiae [Baskaran 2010]
- fusion with green fluorescence protein; Homo sapiens [Cid 2000]
- gene GYS1, in silico cloning, DNA and amino acid sequence determination and analysis, promoter determination and analysis, quantitative real-time RT-PCR tissue expression analysis; Sus scrofa [Wang 2012]
- gene GYS2, in silico cloning, DNA and amino acid sequence determination and analysis, promoter determination and analysis, quantitative real-time RT-PCR tissue expression analysis; Sus scrofa [Wang 2012]

Purification:
- Bio-Scale Mini Profinity IMAC; Trichomonas vaginalis [Wilson 2017]
- Hi Trap column chromatography and Sepharose 6 column chromatography; Eriocheir sinensis [Li 2017]
- His6-tagged recombinant proteins; Rattus norvegicus [Kadotani 2007]
- HisTrap column chromatography and Superdex 75 gel filtration; Cyanophora paradoxa [Nielsen 2018]
- recombinant His-tagged wild-type and mutant Gsy2 proteins from Escherichia coli strain BL21(DE3) by nickel affinity and anion exchange chromatography; Saccharomyces cerevisiae [Baskaran 2010]
- the COOH-terminal fragment of glycogenin can be used as an effective high affinity reagent for the purification of glycogen synthase from skeletal muscle and liver; Oryctolagus cuniculus [Skurat 2006]

Renaturation:
- using 50 mM Tris, 5 mM L(+)-cysteine, 8-1 M urea, pH 7.4 at 4°C for 4-6 h; Eriocheir sinensis [Li 2017]

Application:
- medicine (glycogen synthase activity correlates inversely with phosphorylation of glycogen synthase sites 2 + 2a and 3a. Insulin significantly decreases 2 + 2a phosphorylation in lean subjects only and induces a larger dephosphorylation at site 3 in lean compared with obese subjects. The exaggerated insulin resistance in type 2 diabetes mellitus compared with obese subjects is not reflected by differences in site 3 phosphorylation but is accompanied by a significantly higher site 1b phosphorylation during insulin stimulation. Hyperphosphorylation of another Ca2/calmodulin-dependent kinase-II target, phospholamban-Thr17, is also evident in type 2 diabetes mellitus. Dephosphorylation of glycogen synthase by phosphatase treatment fully restores glycogen synthase activity in all groups); Homo sapiens [Hojlund 2009]
- medicine (in patients with polycystic ovary syndrome, reduced insulin-mediated glucose disposal is associated with a lower insulin-stimulated glycogen synthase activity, explained by absent insulin-mediated dephosphorylation of glycogen synthase at the NH2-terminal sites 2 + 2a, whereas dephosphorylation at the COOH-terminal sites 3a + 3b is intact in polycystic ovary syndrome subjects. Insulin activation of glycogen synthase is dependent on dephosphorylation of sites 3a + 3b in women with polycystic ovary syndrome. No significant abnormalities in glycogen synthaseK-3 or -3 are found. Pioglitazone treatment improves insulin-stimulated glucose metabolism and glycogen synthase activity in polycystic ovary syndrome and restores the ability of insulin to dephosphorylate glycogen synthase at sites 2 and 2a); Homo sapiens [Glintborg 2008]
- medicine (mutation R243X has been identified in a patient with glycogen storage disease type 0, together with frameshift mutation 966_967delGA/insC introducing a stop codon 21 amino acids downstream from the site of the mutation and leading to loss of 51% of the C-terminal portion of the protein. Patient is heterozygous for the mutations and presents with fasting hypoglycemia and postprandial hyperglycemia); Homo sapiens [Soggia 2010]
- medicine (old compared to young rats maintained ad libitum on a standard diet have reduced glycogen synthase activity, lower muscle glycogen synthase protein levels, increased phosphorylation of glycogen synthase at site 3a with less activation in soleus muscle. Age-associated impairments in glycogen synthase protein and activation-phosphorylation are also shown in tibialis anterior muscle. There is an age-associated reduction in glycogen phosphorylase activity level in soleus, while brain/muscle isoforms of glycogen phosphorylase protein levels are higher. Calorie restriciton does not alter glycogen synthase or glycogen phosphatase activity/protein levels in young rats. Calorie restriction hinders age-related decreases in glycogen synthase activity/protein, unrelated to glycogen synthase mRNA levels, and glycogen synthase inactivation-phosphorylation); Rattus norvegicus [Montori-Grau 2009]
- medicine (patient with muscle-specific glycogen synthase deficiency due to homozygous two base pair deletion in exon 2, c.162-163delAG. Mutation is predicted to result in a protein frameshift that alters the amino acid sequence after the mutation and terminates prematurely. Patient presents with abnormal mitochondrial ultrastructure and pre-ragged red fibres, predominance of type I oxidative fibres in the muscle and depletion of glycogen stores); Homo sapiens [Cameron 2009]
- medicine insulin, insiulin-like growth factor 1 and relaxin stimulate the enzymatic activity. In patients with type 1 diabetes glycogen synthase activity remains unchanged versus control, and insulin does not stimulate the enzyme activity. In patients with type 2 diabetes a significant decrease in glycogen synthase activity is accompanied by the decrease in the effect of peptides, giving the following order of their efficiency: insulin = IGF-1 > relaxin. In myometrium of pregnant women with gestational treated and untreated diabetes, glycogen synthase activity decreases, the effect of insulin is weaker, whereas the effects of relaxin and IGF-1 increase thus giving the following order of their efficiency: relaxin > IGF-1 > insulin. Insulin therapy of type 1 diabetes incompletely restores sensitivity of the enzymes to the peptide actions; Homo sapiens [Kuznetsova 2009]
- nutrition (calorie restriciton does not alter glycogen synthase or glycogen phosphatase activity/protein levels in young rats. Calorie restriction hinders age-related decreases in glycogen synthase activity/protein, unrelated to glycogen synthase mRNA levels, and glycogen synthase inactivation-phosphorylation); Rattus norvegicus [Montori-Grau 2009]

Names used:
- Cg-GYS; Crassostrea gigas [Bacca 2005]
- GBSS; Cyanophora paradoxa [Plancke 2008]
- GBSSI; Cyanophora paradoxa [Nielsen 2018]
- glycogen synthase; Rattus norvegicus, Equus caballus, Mus musculus, Homo sapiens, Saccharomyces cerevisiae, Trichomonas vaginalis, Eriocheir sinensis [Wu 2007, Cammisotto 2008, McCue 2008, Kumar 2008, Contreras 2016, Wilson 2017, Li 2017]
- glycogen synthase 2; Mus musculus [Mandard 2007]
- glycogen synthase-2; Saccharomyces cerevisiae [Baskaran 2010]
- granule bound starch synthase; Cyanophora paradoxa [Nielsen 2018]
- granule-bound starch synthase; Cyanophora paradoxa [Plancke 2008]
- GS-I; Eriocheir sinensis [Li 2017]
- GSN; Neurospora crassa [Freitas 2010]
- GSY2p; Saccharomyces cerevisiae [Contreras 2016]
- Gys-2; Mus musculus [Mandard 2007]
- GYS1; Equus caballus, Homo sapiens, Sus scrofa [McCue 2008, Cameron 2009, Wang 2012, Contreras 2016]
- GYS2; Rattus norvegicus, Sus scrofa [Kadotani 2007, Wang 2012]
- Gys2p; Saccharomyces cerevisiae [Baskaran 2010]
- starch synthase I; Cyanophora paradoxa [Nielsen 2018]
- starch/glycogen synthase; Trichomonas vaginalis [Wilson 2017]
- TVAG_258220 (open reading frame); Trichomonas vaginalis [Wilson 2017]

pH Optimum:
- 7.2 synthase D, MOPS buffer; Dictyostelium discoideum [Saunders 1977]

KM (mM):
- 2.4 7.2 UDP-glucose dependent on glucose-6-phosphate; Saccharomyces cerevisiae [Pederson 2000]

References:
[Leloir 1962] Leloir, L.F.; Cardini, C.E. UDPG-glycogen transglucosylase (1962), The Enzymes, 2nd Ed. (Boyer, P. D. , Lardy, H. , Myrbäck, K. , eds. ), 6, 317-326.
[Westphal 1992] Westphal, S.A.; Nuttall, F.Q. Comparative characterization of human and rat liver glycogen synthase (1992), Arch. Biochem. Biophys., 292, 479-486.
[Sangan 1991] Sangan, P.; Gunasekaran, M. Purification and properties of glycogen synthase from Phymatotrichum omnivorum (1991), Mycologia, 83, 669-673.
[Carabaza 1990] Carabaza, A.; Arino, J.; Fox, J.W.; Villar-Palasi, C.; Guinovart, J.J. Purification, characterization and partial amino acid sequence of glycogen synthase from Saccharomyces cerevisiae (1990), Biochem. J., 268, 401-407.
[Hannigan 1985] Hannigan, L.L.; Donahue, M.J.; Masaracchia, R.A. Comparative purification and characterization of invertebrate muscle glycogen synthase from the porcine parasite Ascaris suum (1985), J. Biol. Chem., 260, 16099-16105.
[Dickey-Dunkirk 1985] Dickey-Dunkirk, S.; Killilea, S.D. Purification of bovine heart glycogen synthase (1985), Anal. Biochem., 146, 199-205.
[Mitchell 1981] Mitchell, J.W.; Thomas, J.A. Phosphorylation of bovine heart glycogen synthase by two protein kinases. Kinetic properties of phosphorylated forms of the enzyme (1981), J. Biol. Chem., 256, 6160-6169.
[Schwartz 1982] Schwartz, C.F.W.; Carter, C.E. Properties of glycogen synthase and phosphorylase from Biomphalaria glabrata (mollusca) (1982), J. Parasitol., 68, 228-235.
[Itarte 1978] Itarte, E.; Castineiras, M.J.; Guinovart, J.J.; Prerz, M.R. Interconversion and characterization of D and I forms of glycogen synthase from frog muscle (1978), Biochim. Biophys. Acta, 524, 305-315.
[Takahara 1978] Takahara, H.; Matsuda, K. Biosynthesis of glycogen in Neurospora crassa. Purification and properties of the UDPglucose:glycogen 4-alpha-glucosyltransferase (1978), Biochim. Biophys. Acta, 522, 363-374.
[Solling 1977] Solling, H.; Esmann, V. Purification and properties of glycogen synthase I from human leukocytes (1977), Eur. J. Biochem., 81, 119-128.
[Saunders 1977] Saunders, D.A.; Wright, B.E. Characterization of glucose-6-phosphate-dependent glycogen synthase from Dictyostelium discoideum (1977), J. Gen. Microbiol., 100, 89-97.
[Nimmo 1976] Nimmo, H.G.; Proud, C.G.; Cohen, P. The purification and properties of rabbit skeletal muscle glycogen synthase (1976), Eur. J. Biochem., 68, 21-30.
[Killilea 1976] Killilea, S.D.; Whelan, W.J. Purification and properties of rabbit-liver glycogen synthase (1976), Biochemistry, 15, 1349-1356.
[Huang 1976] Huang, K.P.; Robinson, J.C. Purification and properties of the glucose-6-phosphate-dependent form of human placental glycogen synthase (1976), Arch. Biochem. Biophys., 175, 583-589.
[Nakai 1975] Nakai, C.; Thomas, J.A. Effects of magnesium on the kinetic properties of bovine heart glycogen synthase D (1975), J. Biol. Chem., 250, 4081-4086.
[Huang 1974] Huang, K.P.; Cabib, E. Yeast glycogen synthetase in the glucose 6-phosphate-dependent form. I. Purification and properties (1974), J. Biol. Chem., 249, 3851-3857.
[Thomas 1973] Thomas, J.A.; Larner, J. Purification and properties of glycogen synthase I from bovine heart: two kinetic forms (1973), Biochim. Biophys. Acta, 293, 62-72.
[Schlender 1973] Schlender, K.K.; Larner, J. Purification and properties of glycogen synthase I from skeletal muscle: two kinetic forms (1973), Biochim. Biophys. Acta, 293, 73-83.
[Moses 1972] Moses, S.W.; Bashan, N.; Gutman, A. Properties of glycogen synthetase in erythrocytes (1972), Eur. J. Biochem., 30, 205-210.
[Lin 1972] Lin, D.C.; Segal, H.L.; Massaro, E.J. Purification and properties of glycogen synthetase from trout liver (1972), Biochemistry, 11, 4466-4471.
[Cid 2000] Cid, E.; Gomis, R.R.; Geremia, R.A.; Guinovart, J.J.; Ferrer, J.C. Identification of two essential glutamic acid residues in glycogen synthase (2000), J. Biol. Chem., 275, 33614-33621.
[Nuttall 1993] Nuttall, F.Q.; Gannon, M.C. Allosteric regulation of glycogen synthase in liver. A physiological dilemma (1993), J. Biol. Chem., 268, 13286-13290.
[Pederson 2000] Pederson, B.A.; Cheng, C.; Wilson, W.A.; Roach, P.J. Regulation of glycogen synthase. Identification of residues involved in regulation by the allosteric ligand glucose-6-P and by phosphorylation (2000), J. Biol. Chem., 275, 27753-27761.
[Williamson 1996] Williamson, B.D.; Favis, R.; Brickey, D.A.; Rutherford, C.L. Isolation and characterization of glycogen synthase in Dictyostelium discoideum (1996), Dev. Genet., 19, 350-364.
[Haverstick 1980] Haverstick, D.M.; Gold, A.H. Comparative catalytic properties of liver glycogen synthases from adult and newborn rats (1980), J. Biol. Chem., 255, 1351-1357.
[Horcajada 2003] Horcajada, C.; Cid, E.; Guinovart, J.J.; Verdaguer, N.; Ferrer, J.C. Crystallization and preliminary X-ray analysis of the glycogen synthase from Pyrococcus abyssi (2003), Acta Crystallogr. Sect. D, 59, 2322-2324.
[Bacca 2005] Bacca, H.; Huvet, A.; Fabioux, C.; Daniel, J.Y.; Delaporte, M.; Pouvreau, S.; Van Wormhoudt, A.; Moal, J. Molecular cloning and seasonal expression of oyster glycogen phosphorylase and glycogen synthase genes (2005), Comp. Biochem. Physiol. B, 140B, 635-646.
[Zea 2003] Zea, C.J.; MacDonell, S.W.; Pohl, N.L. Discovery of the archaeal chemical link between glycogen (starch) synthase families using a new mass spectrometry assay (2003), J. Am. Chem. Soc., 125, 13666-13667.
[Skurat 2006] Skurat, A.V.; Dietrich, A.D.; Roach, P.J. Interaction between glycogenin and glycogen synthase (2006), Arch. Biochem. Biophys., 456, 93-97.
[Fernandez-Novell 2007] Fernandez-Novell, J.M.; Rodriguez-Gil, J.E.; Barbera, A.; Guinovart, J.J. Lithium ions increase hepatic glycogen synthase stability through a proteasome-related mechanism (2007), Arch. Biochem. Biophys., 457, 29-34.
[Horcajada 2006] Horcajada, C.; Guinovart, J.J.; Fita, I.; Ferrer, J.C. Crystal structure of an archaeal glycogen synthase: insights into oligomerization and substrate binding of eukaryotic glycogen synthases (2006), J. Biol. Chem., 281, 2923-2931.
[Wu 2007] Wu, Y.; Wang, H.; Brautigan, D.L.; Liu, Z. Activation of glycogen synthase in myocardium induced by intermittent hypoxia is much lower in fasted than in fed rats (2007), Am. J. Physiol., 292, E469-E475.
[Cammisotto 2008] Cammisotto, P.G.; Londono, I.; Gingras, D.; Bendayan, M. Control of glycogen synthase through ADIPOR1-AMPK pathway in renal distal tubules of normal and diabetic rats (2008), Am. J. Physiol. Renal Physiol., 294, F881-F889.
[Kadotani 2007] Kadotani, A.; Fujimura, M.; Nakamura, T.; Ohyama, S.; Harada, N.; Maruki, H.; Tamai, Y.; Kanatani, A.; Eiki, J.; Nagata, Y. Metabolic impact of overexpression of liver glycogen synthase with serine-to-alanine substitutions in rat primary hepatocytes (2007), Arch. Biochem. Biophys., 466, 283-289.
[Mandard 2007] Mandard, S.; Stienstra, R.; Escher, P.; Tan, N.S.; Kim, I.; Gonzalez, F.J.; Wahli, W.; Desvergne, B.; Mueller, M.; Kersten, S. Glycogen synthase 2 is a novel target gene of peroxisome proliferator-activated receptors (2007), Cell. Mol. Life Sci., 64, 1145-1157.
[Plancke 2008] Plancke, C.; Colleoni, C.; Deschamps, P.; Dauvillee, D.; Nakamura, Y.; Haebel, S.; Ritte, G.; Steup, M.; Buleon, A.; Putaux, J.L.; Dupeyre, D.; dHulst, C.; Ral, J.P.; Loeffelhardt, W.; Ball, S.G. Pathway of cytosolic starch synthesis in the model glaucophyte Cyanophora paradoxa (2008), Eukaryot. Cell, 7, 247-257.
[McCue 2008] McCue, M.E.; Valberg, S.J.; Miller, M.B.; Wade, C.; DiMauro, S.; Akman, H.O.; Mickelson, J.R. Glycogen synthase (GYS1) mutation causes a novel skeletal muscle glycogenosis (2008), Genomics, 91, 458-466.
[Kumar 2008] Kumar, A.; Harris, T.E.; Keller, S.R.; Choi, K.M.; Magnuson, M.A.; Lawrence, J.C. Muscle-specific deletion of rictor impairs insulin-stimulated glucose transport and enhances Basal glycogen synthase activity (2008), Mol. Cell. Biol., 28, 61-70.
[Kuznetsova 2009] Kuznetsova, L.; Chistyakova, O. The regulation of glucose-6-phosphate dehydrogenase and glycogen synthase activities by peptides of insulin superfamily in myometrium of pregnant women and its impairments in different types of diabetes mellitus (2009), Biochemistry, 3, 311-316.
[Soggia 2010] Soggia, A.P.; Correa-Giannella, M.L.; Fortes, M.A.; Luna, A.M.; Pereira, M.A. A novel mutation in the glycogen synthase 2 gene in a child with glycogen storage disease type 0 (2010), BMC Med. Genet., 11, 003.
[Deschamps 2008] Deschamps, P.; Guillebeault, D.; Devassine, J.; Dauvillee, D.; Haebel, S.; Steup, M.; Buleon, A.; Putaux, J.L.; Slomianny, M.C.; Colleoni, C.; Devin, A.; Plancke, C.; Tomavo, S.; Derelle, E.; Moreau, H.; Ball, S. The heterotrophic dinoflagellate Crypthecodinium cohnii defines a model genetic system to investigate cytoplasmic starch synthesis (2008), Eukaryot. Cell, 7, 872-880.
[Montori-Grau 2009] Montori-Grau, M.; Minor, R.; Lerin, C.; Allard, J.; Garcia-Martinez, C.; de Cabo, R.; Gomez-Foix, A.M. Effects of aging and calorie restriction on rat skeletal muscle glycogen synthase and glycogen phosphorylase (2009), Exp. Gerontol., 44, 426-433.
[Freitas 2010] Freitas, F.Z.; de Paula, R.M.; Barbosa, L.C.; Terenzi, H.F.; Bertolini, M.C. cAMP signaling pathway controls glycogen metabolism in Neurospora crassa by regulating the glycogen synthase gene expression and phosphorylation (2010), Fungal Genet. Biol., 47, 43-52.
[Glintborg 2008] Glintborg, D.; Hojlund, K.; Andersen, N.R.; Hansen, B.F.; Beck-Nielsen, H.; Wojtaszewski, J.F. Impaired insulin activation and dephosphorylation of glycogen synthase in skeletal muscle of women with polycystic ovary syndrome is reversed by pioglitazone treatment (2008), J. Clin. Endocrinol. Metab., 93, 3618-3626.
[Hojlund 2009] Hojlund, K.; Birk, J.B.; Klein, D.K.; Levin, K.; Rose, A.J.; Hansen, B.F.; Nielsen, J.N.; Beck-Nielsen, H.; Wojtaszewski, J.F. Dysregulation of glycogen synthase COOH- and NH2-terminal phosphorylation by insulin in obesity and type 2 diabetes mellitus (2009), J. Clin. Endocrinol. Metab., 94, 4547-4556.
[Cameron 2009] Cameron, J.M.; Levandovskiy, V.; MacKay, N.; Utgikar, R.; Ackerley, C.; Chiasson, D.; Halliday, W.; Raiman, J.; Robinson, B.H. Identification of a novel mutation in GYS1 (muscle-specific glycogen synthase) resulting in sudden cardiac death, that is diagnosable from skin fibroblasts (2009), Mol. Genet. Metab., 98, 378-382.
[Tang 2012] Tang, B.; Xu, Q.; Zou, Q.; Fang, Q.; Wang, S.; Ye, G. Sequencing and characterization of glycogen synthase and glycogen phosphorylase genes from Spodoptera exigua and analysis of their function in starvation and excessive sugar intake (2012), Arch. Insect Biochem. Physiol., 80, 42-62.
[Diaz 2012] Diaz, A.; Diaz-Lobo, M.; Grados, E.; Guinovart, J.J.; Fita, I.; Ferrer, J.C. Lyase activity of glycogen synthase: is an elimination/addition mechanism a possible reaction pathway for retaining glycosyltransferases? (2012), IUBMB Life, 64, 649-658.
[Wang 2012] Wang, L.; Xiong, Y.; Zuo, B.; Lei, M.; Ren, Z.; Xu, D. Molecular and functional characterization of glycogen synthase in the porcine satellite cells under insulin treatment (2012), Mol. Cell. Biochem., 360, 169-180.
[Baskaran 2010] Baskaran, S.; Roach, P.J.; DePaoli-Roach, A.A.; Hurley, T.D. Structural basis for glucose-6-phosphate activation of glycogen synthase (2010), Proc. Natl. Acad. Sci. USA, 107, 17563-17568.
[Contreras 2016] Contreras, C.J.; Segvich, D.M.; Mahalingan, K.; Chikwana, V.M.; Kirley, T.L.; Hurley, T.D.; DePaoli-Roach, A.A.; Roach, P.J. Incorporation of phosphate into glycogen by glycogen synthase (2016), Arch. Biochem. Biophys., 597, 21-29 .
[Wilson 2017] Wilson, W.A.; Pradhan, P.; Madhan, N.; Gist, G.C.; Brittingham, A. Glycogen synthase from the parabasalian parasite Trichomonas vaginalis An unusual member of the starch/glycogen synthase family (2017), Biochimie, 138, 90-101 .
[Li 2017] Li, R.; Zhu, L.N.; Ren, L.Q.; Weng, J.Y.; Sun, J.S. Molecular cloning and characterization of glycogen synthase in Eriocheir sinensis (2017), Comp. Biochem. Physiol. B, 214, 47-56 .
[Nielsen 2018] Nielsen, M.M.; Ruzanski, C.; Krucewicz, K.; Striebeck, A.; Cenci, U.; Ball, S.G.; Palcic, M.M.; Cuesta-Seijo, J.A. Crystal structures of the catalytic domain of Arabidopsis thaliana starch synthase IV, of granule bound starch synthase from CLg1 and of granule bound starch synthase I of Cyanophora paradoxa illustrate substrate recognition in starch synthases (2018), Front. Plant Sci., 9, 1138 .